A human disease entry

## Genes
- RRAGC (Ras related GTP binding C)

## Pathways
- mTOR signaling pathway (hsa04150)

## Networks
- mTOR signaling (nt06522)

This disease is Long-Olsen-Distelmaier syndrome.
KEGG disease H02697
Category: Congenital malformation

Long-Olsen-Distelmaier syndrome (LNGODS) is a syndromic fetal dilated cardiomyopathy associated with hepatopathy and brain abnormalities. It has been reported that gain-of-function mutations in RRAGC cause this disease. RRAGC encodes a Rag protein that is part of a unique family of small GTPases known to regulate mTORC1 signaling.

## Classification
- Human diseases in ICD-11 classification > 11 Diseases of the circulatory system > Diseases of the myocardium or cardiac chambers > BC43  Cardiomyopathy
- Pathway-based classification of diseases > Signal transduction > nt06522  mTOR signaling

## Cross-references
- ICD-11: BC43.0
- OMIM: 620609

## References
- Long PA et al. De novo RRAGC mutation activates mTORC1 signaling in syndromic fetal dilated cardiomyopathy. Hum Genet 135:909-917 (2016) doi:10.1007/s00439-016-1685-3
- Reijnders MRF et al. De novo missense variants in RRAGC lead to a fatal mTORopathy of early childhood. Genet Med 25:100838 (2023) doi:10.1016/j.gim.2023.100838
